Anthocyanin 3'-O-beta-D-glucoside
KEGG compound C15550

## Properties
Formula: C21H20O8R

## Reactions
UDP-glucose + Anthocyanin <=> UDP + Anthocyanin 3'-O-beta-D-glucoside (R07266, EC 2.4.1.238)

## Classification
Glycosides > O-glycosides > Anthocyanin glycosides > Glycosylated delphinidin

## Comment
Generic compound in reaction hierarchy

## Cross-references
PubChem: 17396542
ChEBI: 79976
NIKKAJI: J2.794.944D
